A drug

## Properties
Formula: C30H60N3O3. 3I
Exact mass: 891.1769
Mol weight: 891.53

## Efficacy
Neuromuscular blocking agent

## Targets
CHRM2
ACHE

## Pathways of the targets
Neuroactive ligand-receptor interaction (hsa04080)
Cholinergic synapse (hsa04725)

## Class
Musculo-skeletal system agent
DG02029  Muscle relaxant
DG01696  Peripherally-acting muscle relaxant
DG03117  Nondepolarizing neuromuscular blocking agent
DG01742  Quaternary ammonium compound type muscle relaxant

Name of this drug: Gallamine triethiodide (USP)
KEGG drug D02292
Also called: Flaxedil (TN)

## Classification
Anatomical Therapeutic Chemical (ATC) classification > M MUSCULO-SKELETAL SYSTEM > M03 MUSCLE RELAXANTS > M03A MUSCLE RELAXANTS, PERIPHERALLY ACTING AGENTS > M03AC Other quaternary ammonium compounds > M03AC02 Gallamine
Drug groups > Musculo-skeletal system agent > DG02029  Muscle relaxant > DG01696  Peripherally-acting muscle relaxant > DG03117  Nondepolarizing neuromuscular blocking agent
Drug groups > Musculo-skeletal system agent > DG01742  Quaternary ammonium compound type muscle relaxant
Target-based classification of drugs > G Protein-coupled receptors > Rhodopsin family > Acetylcholine (muscarinic) > CHRM2
Target-based classification of drugs > Enzymes > Hydrolases (EC3) > Carboxylic-ester hydrolases > ACHE

## Comment
ATC code: M03AC02

## Cross-references
CAS: 65-29-2
PubChem: 7849351
LigandBox: D02292
J-GLOBAL: J231.272G
